SynGO synapse annotation of Atp6v0d1
Organism: Rattus norvegicus
Type: Gene Ontology causal activity model
Rationale: This annotation is part of a systematic annotation of all synaptic vesicle V-ATPases. Rationale: The luminal V-ATPase is known to be present in the membrane of synaptic vesicles where it drives the import of neurotransmitter molecules via a range of antiporter protein complexes (PMID:28383767). The mammalian V-ATPases consists of a peripheral V1 domain and an integral V0 domain (PMID: 16524922). Two-step differential centrifugation and a high-affinity effector protein SidK was used to purify mammalian V-ATPase subunit homologs from synaptic vesicles of rat brain. SDS-PAGE was used to isolate V-ATPase subunits (Fig1B and S1A) and was subjected to mass spectrometry for subunit identification (Fig1C and S1B). Cryogenic Electron Microscopy was used to yield 3D atomic maps of the V-ATPase V1 (Fig 1D, 2A, S5 and S7) and V0 subunits (Fig3A) and demonstrates that ATP6V0D1 is part of the V0 domain of mammalian V-ATPase. - Based on the known transmembrane topology of the protein, the "integral component of ... membrane" term was chosen.. Experimental description: Membranes enriched for synaptic vesicles were collected from adult Norwegian rat brains. SidK1-278-3xFLAG solution applied to agarose beads and centrifuged. The flow through was then subjected to SDS-PAGE, mass spectropmetry and cryoEM.
Gene products: Atp6v0d1

Annotated activities:
1. activity of Atp6v0d1 [cell fractionation, electron microscopy, mass spectrometry, qualitative western immunoblotting: PMID 32165585]
   occurs in: synaptic vesicle membrane [PMID 32165585]